MNXR148846: CMP-N-acetylneuraminate:lactosylceramide alpha-2,3-N-acetylneuraminyltransferase

Reaction: CMP + GM2 = CMP-N-acetyl-beta-neuraminate + a ganglioside GA2 (d18:1(4E))
Not balanced or not checked.
Compounds:
- CMP (MNXM1103302; chebi:60377), C9H12N3O8P, charge -2, SMILES NC1=NC(=O)N([C@@H]2O[C@H](COP(=O)([O-])[O-])[C@@H](O)[C@H]2O)C=C1
- GM2 (MNXM727115; seedM:cpd02996), C50H85N3O26*, charge -1, SMILES [*]C(=O)N[C@@H](CO[C@@H]1O[C@H](CO)[C@@H](O[C@@H]2O[C@H](CO)[C@H](O[C@@H]3O[C@H](CO)[C@H](O)[C@H](O)[C@H]3NC(C)=O)[C@H](O[C@]3(C(=O)[O-])C[C@H](O)[C@@H](NC(C)=O)[C@H]([C@H](O)[C@H](O)CO)O3)[C@H]2O)[C@H](O)[C@H]1O)[C@H](O)/C=C/CCCCCCCCCCCCC
- CMP-N-acetyl-beta-neuraminate (MNXM1103953; chebi:57812), C20H29N4O16P, charge -2, SMILES CC(=O)N[C@H]1[C@H]([C@H](O)[C@H](O)CO)O[C@](OP(=O)([O-])OC[C@H]2O[C@@H](N3C=CC(N)=NC3=O)[C@H](O)[C@@H]2O)(C(=O)[O-])C[C@@H]1O
- a ganglioside GA2 (d18:1(4E)) (MNXM1104129; chebi:27731), C39H69N2O18*, charge 0, SMILES [*]C(=O)N[C@@H](CO[C@@H]1O[C@H](CO)[C@@H](O[C@@H]2O[C@H](CO)[C@H](O[C@@H]3O[C@H](CO)[C@H](O)[C@H](O)[C@H]3NC(C)=O)[C@H](O)[C@H]2O)[C@H](O)[C@H]1O)[C@H](O)/C=C/CCCCCCCCCCCCC
EC numbers: 2.4.99.9 (Transferred entry: 2.4.3.9)

The same reaction in each source database:
- ModelSEED rxn06748 (CMP-N-acetylneuraminate:lactosylceramide alpha-2,3-N-acetylneuraminyltransferase; CMP-N-acetylneuraminate:lactosylceramide; R04630; alpha-2,3-N-acetylneuraminyltransferase): CMP-N-acetylneuraminate + GA2 = CMP + H+ + GM2
